Pathway: CTP biosynthesis via de novo pathway
Organism: Vibrio campbellii (strain ATCC BAA-1116)

Class: Pyrimidine metabolism

Sub-pathway: UDP from UMP (UMPK route)
Step 1 of 1: Uridylate kinase, gene pyrH (VIBHAR_03235), UniProt A7N1X5, EC 2.7.4.22
  UMP + ATP = UDP + ADP [RHEA:24400]
  Regulation: Allosterically activated by GTP. Inhibited by UTP.
  Location: Cytoplasm
  Function: Catalyzes the reversible phosphorylation of UMP to UDP.
  Evidence for the pathway: by sequence model

Sub-pathway: CTP from UDP
Step 2 of 2: CTP synthase, gene pyrG (VIBHAR_03526), UniProt A7MTS6, EC 6.3.4.2
  UTP + L-glutamine + ATP + H2O = CTP + L-glutamate + ADP + phosphate + 2 H(+) [RHEA:26426]
  L-glutamine + H2O = L-glutamate + NH4(+) [RHEA:15889]
  UTP + NH4(+) + ATP = CTP + ADP + phosphate + 2 H(+) [RHEA:16597]
  Regulation: Allosterically activated by GTP, when glutamine is the substrate; GTP has no effect on the reaction when ammonia is the substrate. The allosteric effector GTP functions by stabilizing the protein conformation that binds the tetrahedral intermediate(s) formed during glutamine hydrolysis. Inhibited by the product CTP, via allosteric rather than competitive inhibition.
  Evidence for the pathway: by sequence model
